ADORA3 (adenosine A3 receptor)
Signalling relations curated in SPIKE. Organism: Homo sapiens.

Member of: Rhodopsin-alpha (family)